Organism: Homo sapiens
Source: scConnect, family

Members (4):
SFXN1, SFXN2, SFXN3, SFXN5

Category: SLC56 Sideroflexins